putative spermidine/putrescine transport system permease protein
KEGG ortholog K02054
Symbol: ABC.SP.P1

[Pathways]
- Quorum sensing (map02024)

[Functional classification]
- KEGG Orthology (KO) > Brite Hierarchies > Protein families: signaling and cellular processes > Transporters
- Transporters > ABC transporters, prokaryotic type > Mineral and organic ion transporters > Putative spermidine/putrescine transporter

[Genes in model organisms]
- Escherichia coli K-12 MG1655: ydcU
- Pseudomonas aeruginosa PAO1: PA0605, PA3252

[Cross-references]
- COG: COG1176
- TC: 3.A.1.11
